Tonic-Clonic Epilepsy
Organism: Homo sapiens
Source: DisGeNet, disease

Members (10):
1. BCHE, BDNF, CYP2D6, FGF2, HBEGF, NES, NGF, NTF3, OXT, POMC